PPP4R2 (Homo sapiens): relations recorded in HumanCyc
Pathway Commons derived these pairs by rule from the database's reactions. Any PMIDs belong to those reactions, and may not test the pair.

PPP4R2 catalyses a step that precedes the step catalysed by GALNT1 [PMID 7592619, 8690719]; GALNT10; GALNT11; GALNT12; GALNT13; GALNT14; GALNT15; GALNT16; GALNT17; GALNT18; GALNT2; GALNT3; GALNT4; GALNT5; GALNT6; GALNT7; GALNT8; GALNT9; GALNTL6; OGT [PMID 2137449]; SELENOO [PMID 30270044].